Coinfection of Filifactor alocis with P
Proteome Analysis of Coinfection of Epithelial Cells with Filifactor alocis and Porphyromonas gingivalis Shows Modulation of Pathogen and Host Regulatory Pathways. A. Wilson Aruni, et al. Infect Immun. 2014 Aug;82(8):3261-3274. PMC4136196, F6

Coinfection of Filifactor alocis with P. gingivalis showing upregulation of proteins involved in cancer and cell death pathways. HeLa cells were infected with F. alocis ATCC 35896 and D-62D strains (MOI of 1:100 [105 epithelial cells]) in monoculture or coculture with P. gingivalis strains as previously reported (). Tandem isobaric mass tagging analysis of cocultures and monocultures was carried out using Orbitrap. The eukaryotic proteins were analyzed using MASCOT, and functional analysis was carried out using Ingenuity pathway analysis software. The gene ontology classification was used for referencing the proteome. Proteins such as prohibitins, Ras-related protein Rab 10, and the Ras-related protein Rab 7 SET translocation protein that are involved in apoptosis and histone binding were upregulated. Also, the SRSF1 protein encoded by a proto-oncogene, NACA protein (transcriptional coactivator), NPM1 (nucleophosmin; involved in apoptosis and tumorigenesis), and CALR (calreticulin; involved in calcium binding and storage) were highly upregulated. Green, downregulation; red, upregulation.

Candidate Homo sapiens genes, from OCR of the figure and alias matching: SELPLG, ERVK-1, ASF1A, NCOA5, HLA-C
